Equation: 1-guanidino-1-deoxy-scyllo-inositol 4-phosphate + H2O = 1-guanidino-1-deoxy-scyllo-inositol + phosphate
Left side:
- 1-guanidino-1-deoxy-scyllo-inositol 4-phosphate [1-guanidino-1-deoxy-scyllo-inositol 4-phosphate(1−)]: CHEBI:57656; formula C7H15N3O8P, charge -1; SMILES NC(=[NH2+])N[C@H]1[C@H](O)[C@@H](O)[C@H](OP(=O)([O-])[O-])[C@@H](O)[C@@H]1O
- H2O [water]: CHEBI:15377; formula H2O, charge 0; SMILES O
Right side:
- 1-guanidino-1-deoxy-scyllo-inositol [1-guanidiniumyl-1-deoxy-scyllo-inositol(1+)]: CHEBI:58016; formula C7H16N3O5, charge 1; SMILES NC(=[NH2+])N[C@H]1[C@H](O)[C@@H](O)[C@H](O)[C@@H](O)[C@@H]1O
- phosphate [hydrogenphosphate]: CHEBI:43474; formula HO4P, charge -2; SMILES O=P([O-])([O-])O
Reaction SMILES (left to right): NC(=[NH2+])N[C@H]1[C@H](O)[C@@H](O)[C@H](OP(=O)([O-])[O-])[C@@H](O)[C@@H]1O.[H]O[H]>>NC(=[NH2+])N[C@H]1[C@H](O)[C@@H](O)[C@H](O)[C@@H](O)[C@@H]1O.O=P([O-])([O-])O
Status: approved, chemically balanced.

Literature: PMID:4331203

Enzyme classification: EC 3.1.3.40, guanidinodeoxy-scyllo-inositol-4-phosphatase
Gene Ontology function: GO:0047383 guanidinodeoxy-scyllo-inositol-4-phosphatase activity
Cross-references: MetaCyc 3.1.3.40-RXN; KEGG R03496
Rhea entry RHEA:15777.
